4-hydroxy-N-desmethyltamoxifen
Homo sapiens, Comparative Toxicogenomics Database, MeSH C055492

4-hydroxy-N-desmethyltamoxifen results in decreased activity of protein:
- CYP2C8, CYP2C9 (PMID 29285606)

4-hydroxy-N-desmethyltamoxifen results in increased expression of mRNA:
- CYP1A1 (PMID 29285606)

4-hydroxy-N-desmethyltamoxifen results in decreased expression of mRNA:
- ESR1 (PMID 19244106)

4-hydroxy-N-desmethyltamoxifen results in decreased expression of protein:
- ESR1 (PMID 19244106)

4-hydroxy-N-desmethyltamoxifen results in increased degradation of protein:
- ESR1 (PMID 19244106)

Interactions in context:
- 4-hydroxy-N-desmethyltamoxifen inhibits the reaction [Estradiol results in increased expression of AREG mRNA] (PMID 19244106)
- 4-hydroxy-N-desmethyltamoxifen inhibits the reaction [3-(2-hydroxy-4-(1,1-dimethylheptyl)phenyl)-4-(3-hydroxypropyl)cyclohexanol binds to CNR1 protein] (PMID 27936172)
- 4-hydroxy-N-desmethyltamoxifen inhibits the reaction [3-(2-hydroxy-4-(1,1-dimethylheptyl)phenyl)-4-(3-hydroxypropyl)cyclohexanol binds to CNR2 protein] (PMID 27936172)
- 4-hydroxy-N-desmethyltamoxifen inhibits the reaction [Guanosine 5'-O-(3-Thiotriphosphate) binds to CNR2 protein] (PMID 27936172)
- CYP19A1 protein results in increased metabolism of 4-hydroxy-N-desmethyltamoxifen (PMID 29285606)
- [CYP19A1 protein results in increased metabolism of 4-hydroxy-N-desmethyltamoxifen] which results in increased abundance of 4-hydroxy-N-desmethyltamoxifen metabolite (PMID 29285606)
- CYP1A1 protein results in increased metabolism of 4-hydroxy-N-desmethyltamoxifen (PMID 29285606)
- [CYP1A1 protein results in increased metabolism of 4-hydroxy-N-desmethyltamoxifen] which results in increased abundance of 4-hydroxy-N-desmethyltamoxifen metabolite (PMID 29285606)
- CYP1A2 protein results in increased metabolism of 4-hydroxy-N-desmethyltamoxifen (PMID 29285606)
- [CYP1A2 protein results in increased metabolism of 4-hydroxy-N-desmethyltamoxifen] which results in increased abundance of 4-hydroxy-N-desmethyltamoxifen metabolite (PMID 29285606)
- CYP2B6 protein results in increased metabolism of 4-hydroxy-N-desmethyltamoxifen (PMID 29285606)
- [CYP2B6 protein results in increased metabolism of 4-hydroxy-N-desmethyltamoxifen] which results in increased abundance of 4-hydroxy-N-desmethyltamoxifen metabolite (PMID 29285606)
- CYP2D6 gene polymorphism affects the abundance of 4-hydroxy-N-desmethyltamoxifen (PMID 14652237)
- CYP2D6 protein results in increased metabolism of 4-hydroxy-N-desmethyltamoxifen (PMID 29285606)
- [CYP2D6 protein results in increased metabolism of 4-hydroxy-N-desmethyltamoxifen] which results in increased abundance of 4-hydroxy-N-desmethyltamoxifen metabolite (PMID 29285606)
- [CYP2D6 protein results in increased metabolism of Tamoxifen] which results in increased glucuronidation of 4-hydroxy-N-desmethyltamoxifen (PMID 29285606)
- [Paroxetine results in decreased activity of CYP2D6 protein] which results in decreased abundance of 4-hydroxy-N-desmethyltamoxifen (PMID 14652237)
- [Quinidine results in decreased activity of CYP2D6 protein] which results in decreased chemical synthesis of 4-hydroxy-N-desmethyltamoxifen (PMID 14652237)
- CYP3A4 protein results in increased metabolism of 4-hydroxy-N-desmethyltamoxifen (PMID 29285606)
- [CYP3A4 protein results in increased metabolism of 4-hydroxy-N-desmethyltamoxifen] which results in increased abundance of 4-hydroxy-N-desmethyltamoxifen metabolite (PMID 29285606)
- CYP3A5 protein results in increased metabolism of 4-hydroxy-N-desmethyltamoxifen (PMID 29285606)
- [CYP3A5 protein results in increased metabolism of 4-hydroxy-N-desmethyltamoxifen] which results in increased abundance of 4-hydroxy-N-desmethyltamoxifen metabolite (PMID 29285606)
- 4-hydroxy-N-desmethyltamoxifen inhibits the reaction [[Tamoxifen co-treated with N-desmethyltamoxifen co-treated with afimoxifene] results in increased stability of ESR1 protein] (PMID 19244106)
- 4-hydroxy-N-desmethyltamoxifen inhibits the reaction [Estradiol results in increased expression of MYC mRNA] (PMID 19244106)
- [SULT1A1 3' UTR SNP affects the activity of SULT1A1 protein] which affects the metabolism of 4-hydroxy-N-desmethyltamoxifen (PMID 30120701, 30120701)
- SULT1A1 protein results in increased metabolism of 4-hydroxy-N-desmethyltamoxifen (PMID 30120701)
- [SULT1A1 protein results in increased metabolism of Tamoxifen] which results in increased abundance of 4-hydroxy-N-desmethyltamoxifen (PMID 30120701)

Effects on cell and tissue processes:
- [4-hydroxy-N-desmethyltamoxifen binds to CNR2 protein] which affects cAMP metabolic process, in COS Cells, Intracellular Space (PMID 27936172)
- [[4-hydroxy-N-desmethyltamoxifen binds to CNR2 protein] which affects cAMP metabolic process] which results in increased abundance of Cyclic AMP, in COS Cells, Intracellular Space (PMID 27936172)
- 4-hydroxy-N-desmethyltamoxifen inhibits the reaction [[[3-(2-hydroxy-4-(1,1-dimethylheptyl)phenyl)-4-(3-hydroxypropyl)cyclohexanol binds to CNR1 protein] which affects cAMP metabolic process] which results in decreased abundance of Cyclic AMP], in COS Cells, Intracellular Space (PMID 27936172)
- 4-hydroxy-N-desmethyltamoxifen inhibits the reaction [[[3-(2-hydroxy-4-(1,1-dimethylheptyl)phenyl)-4-(3-hydroxypropyl)cyclohexanol binds to CNR2 protein] which affects cAMP metabolic process] which results in decreased abundance of Cyclic AMP], in COS Cells, Intracellular Space (PMID 27936172)
- Pertussis Toxin inhibits the reaction [[[4-hydroxy-N-desmethyltamoxifen binds to CNR2 protein] which affects cAMP metabolic process] which results in increased abundance of Cyclic AMP], in COS Cells, Intracellular Space (PMID 27936172)
- 4-hydroxy-N-desmethyltamoxifen results in increased cell death, in Blood, Cell Line, Tumor (PMID 27099147)
- 4-hydroxy-N-desmethyltamoxifen results in decreased cell population proliferation, in Mammary Glands, Human, Cell Line, Tumor (PMID 14652237)
